1,4-dihydroxy-2-naphthoate biosynthesis in Shewanella sp. (strain ANA-3)

Class: Quinol/quinone metabolism

Sub-pathway: 1,4-dihydroxy-2-naphthoate from chorismate
Step 2 of 7: 2-succinyl-5-enolpyruvyl-6-hydroxy-3-cyclohexene-1-carboxylate synthase, gene menD (Shewana3_3965), UniProt A0L2B4, EC 2.2.1.9
  isochorismate + 2-oxoglutarate + H(+) = 5-enolpyruvoyl-6-hydroxy-2-succinyl-cyclohex-3-ene-1-carboxylate + CO2 [RHEA:25593]
  Cofactors: Mg(2+), Mn(2+), thiamine diphosphate
  Evidence for the pathway: by sequence model
